# Liothyronine I 131 (USAN)
KEGG drug D04743
Also called: Triomet-131 (TN)

## Properties
  Formula: C15H12I3NO4
  Exact mass: 662.7950
  Mol weight: 650.97

## Efficacy
  Radioactive agent

## Cross-references
  CAS: 20196-64-9
  PubChem: 47206564
  LigandBox: D04743
  J-GLOBAL: J14.681A
